# DeoR regulon

Organism: Bacillus amyloliquefaciens FZB42
Source: RegPrecise 3
Regulator type: Transcription factor
Regulation mode: repressor
Size: 3 genes in 1 operons
Method: comparative genomics reconstruction; positions are relative to the first gene's start codon

Regulated operons:
Operon dra-nupC-pdp
  Sites: ATGAACATAATTTCAA at -84 (score 6.5); ATttACAtAtgTTCAA at -61 (score 4.1)
  dra (RBAM_036480): Deoxyribose-phosphate aldolase (EC 4.1.2.4)
  nupC (RBAM_036470): Pyrimidine-nucleoside Na+(H+) cotransporter
  pdp (RBAM_036460): Pyrimidine-nucleoside phosphorylase (EC 2.4.2.2)

Biological process: Deoxynucleoside utilization
Effector: Deoxyribose-5-phosphate
Regulator family: SorC
Regulator locus tag: RBAM_036490
Regulog: DeoR - Bacillales
